Pathway figure: Signal crosstalk with Yes-associated protein (YAP) and transcriptional coactivator with a PDZ-binding domain (TAZ)
Paper: YAP and TAZ: a nexus for Hippo signaling and beyond. Carsten Gram Hansen, et al. Trends Cell Biol. ;25(9):499-513. PMC4554827, F4
Text mining of the figure suggests these Homo sapiens genes: NRG1, EGF, DKK1, NOTCH2, ITGB2, LATS1, LATS2, AREG, LAMA5, JAG1, ZYX, CTNNB1, TBX5, SMAD2
Text mining of the figure suggests these Mus musculus genes: Nrg1, Egf, Dkk1, Notch2, Bmp4, Itgb2, Lats1, Lats2, Areg, Lama5, Jag1, Zyx, Ctnnb1, Tbx5, Smad2

Caption: Signal crosstalk with Yes-associated protein (YAP) and transcriptional coactivator with a PDZ-binding domain (TAZ). Wnt signaling activates YAP and TAZ by inhibiting the formation of the β-catenin destruction complex that in some instances functions as a cytoplasmic sink and causes degradation of YAP and TAZ. Nuclear YAP can form a complex with β-catenin and the transcription factor TBX5 to promote antiapoptotic gene expression, including BCL2L1 and BIRC5. G protein-coupled receptor (GPCR) signaling is relayed via small G proteins. Activation of Gα12/13 and Gαq/11 induces YAP and TAZ nuclear translocation and activity, whereas active Gαs represses YAP and TAZ nuclear activity, which causes either activation or inhibition of large tumor suppressor (LATS) kinase activity. The family of epidermal growth factor (EGF) ligands activates YAP and TAZ in both a LATS-dependent and -independent manner. EGF receptor (EGFR) stimulation inhibits the kinase module by dissociating phosphoinositide-dependent kinase-1 (PDK1) from the Hippo pathway components [LATS, mammalian STE20-like protein kinase 1 (MST), and Salvador family WW domain-containing protein 1 (SAV1)], preventing activation of LATS by MST. EGFR–Ras–MAPK signaling also enhances the AJUBA family protein Wilms’ tumor protein 1-interacting protein (WTIP) binding to LATS, which inhibits LATS activity toward YAP. In addition, a cytoplasmic intracellular domain of the ERRB4 receptor (ICD-ERBB4) is cleaved and released on neuregulin 1 (NRG1) stimulation, which in turn binds to YAP and promotes target gene expression. On transforming growth factor beta (TGFβ) signal activation, nuclear YAP and TAZ form a complex with SMAD2, SMAD3, and TEA domain family (TEAD) transcription factors, coordinating a protumorigenic transcriptional program. YAP and TAZ also directly promote transcription of several receptors and ligands to mediate endocrine and paracrine signal crosstalk and potential feedback loops. Notable examples are the Wnt signal inhibitor DKK1, ligands of the BMP/TGFβ family BMP4, the EGF-like growth factor AREG, NOTCH2, the Notch ligand Jagged1 (JAG1), integrin/extracellular matrix (ECM) signaling components such as β2-integrin (ITGB2) and the α5 subunit of laminin 511 (LAMA5), and the focal adhesion component zyxin (ZYX).
